Class: enzyme

Ligands:
- (S)-XY-05 (inhibitor, inhibition; pIC50 8.4; human; PMID 38059836)
- atamparib (inhibitor, inhibition; pIC50 8.5; human; PMID 35500474)
- atamparib (inhibitor, inhibition; pKd 9.7; human; PMID 35608571)

Target: TCDD inducible poly(ADP-ribose) polymerase
Family: Mono-ADP-ribosylating PARPs
Genes: human TIPARP; mouse Tiparp; rat Tiparp